Anchor model of female steroidogenesis, describing the estradiol synthesis pathway, its regulation, and perturbation by dioxin
Analysis of systemic effects of dioxin on human health through template-and-anchor modeling. Carla M. Kumbale, et al. PLoS Comput Biol. 2025 Mar;21(3). PMC12005559, F3

Molecules are color-coded by type, as indicated. Solid lines show reactions and transport steps, with the red solid line signifying the 20,22-desmolase reaction (k_Des), which is affected by dioxin. Dashed lines represent feedback regulation (red) from estradiol and progesterone on the synthesis and release of FSH and LH hormones from the pituitary to plasma, exerting control over the development of the antral follicles and the corpus luteum. Key genes are displayed in grey rectangular boxes

Automatic matches of the figure's words to Homo sapiens gene names (unchecked): CYP11A1, HSD3B1, CYP17A1, CYP19A1, HSD17B1
